Reaction: Deoxycholic acid-24glucuronide, CDA-24G (MNXM1092800) [side 1] = Deoxycholic acid-24glucuronide, CDA-24G (MNXM1092800) [side 2]
Mass and charge balanced. Transport between compartments.

The same reaction in each source database:
- BiGG: Deoxycholic acid-24glucuronide, CDA-24G [endoplasmic reticulum] = Deoxycholic acid-24glucuronide, CDA-24G [cytosol]
- BiGG: Deoxycholic acid-24glucuronide, CDA-24G [model boundary] = Deoxycholic acid-24glucuronide, CDA-24G [cytosol]
- BiGG: Deoxycholic acid-24glucuronide, CDA-24G [model boundary] = Deoxycholic acid-24glucuronide, CDA-24G [extracellular]

Names: Glucuronidated Compound Transport (DCA-24g); DM dca24g(c); EX dca24g(e)

Source identifiers: BiGG DCA24Gtr, BiGG DM_dca24g_c, BiGG EX_dca24g_e
MetaNetX MNXR155682
